Complex: Ncoa1-Pparg complex
Organism: Mus musculus
Source: CORUM 5.0

Subunits:
1. Ncoa1
2. Pparg